MNXR106228: Resistance-Nodulation-Cell Division (RND)

Reaction: hydrogencarbonate [side 1] + prostaglandin F2alpha [side 2] + glutathione [side 1] = hydrogencarbonate [side 2] + prostaglandin F2alpha [side 1] + glutathione [side 2]
Mass and charge balanced. Transport between compartments.
EC numbers: 2.A.60.1.2

The same reaction in each source database:
- BiGG r2331 (Resistance-Nodulation-Cell Division (RND)): Reduced glutathione [extracellular] + Bicarbonate [extracellular] + Prostaglandin F2alpha [cytosol] = Reduced glutathione [cytosol] + Bicarbonate [cytosol] + Prostaglandin F2alpha [extracellular]
- VMH r2331: Bicarbonate [cytosol] + Reduced glutathione [cytosol] + prostaglandin F2alpha(1-) [extracellular] => Bicarbonate [extracellular] + prostaglandin F2alpha(1-) [cytosol] + Reduced glutathione [extracellular]
